MetaCyc pathway: lotaustralin degradation

2 reactions in ModelSEED biochemistry, ordered through shared intermediates.

1. rxn25763 | RXN-9674.c | H2O + Lotaustralin => beta-D-Glucose + (2R)-2-Hydroxy-2-methylbutanenitrile | EC 3.2.1.21
2. rxn40710 | unnamed reaction | H2O + Lotaustralin => D-Glucose + (2R)-2-Hydroxy-2-methylbutanenitrile | EC 3.2.1.21

Classes: Cyanogenic Glucoside Degradation; Nitrogen Containing Glucoside Degradation; Nitrogen Containing Secondary Compound Degradation; Secondary Metabolite Degradation; Degradation/Utilization/Assimilation

Contained in: neolinustatin bioactivation